MNXR179372: LACTALDDEHYDROG-RXN

Reaction: NADH (MNXM10) + (S)-lactate (MNXM1371363) = (S)-lactaldehyde (MNXM732880) + NAD(+) (MNXM8)
Not balanced or not checked.
Compounds:
- NADH (MNXM10; chebi:57945), C21H27N7O14P2, charge -2, SMILES NC(=O)C1=CN([C@@H]2O[C@H](COP(=O)([O-])OP(=O)([O-])OC[C@H]3O[C@@H](N4C=NC5=C4N=CN=C5N)[C@H](O)[C@@H]3O)[C@@H](O)[C@H]2O)C=CC1
- (S)-lactate (MNXM1371363; chebi:16651), C3H5O3, charge -1, SMILES C[C@H](O)C(=O)[O-]
- (S)-lactaldehyde (MNXM732880; chebi:18041), C3H6O2, charge 0, SMILES C[C@H](O)C=O
- NAD(+) (MNXM8; chebi:57540), C21H26N7O14P2, charge -1, SMILES NC(=O)C1=CC=C[N+]([C@@H]2O[C@H](COP(=O)([O-])OP(=O)([O-])OC[C@H]3O[C@@H](N4C=NC5=C4N=CN=C5N)[C@H](O)[C@@H]3O)[C@@H](O)[C@H]2O)=C1

The same reaction in each source database:
- ModelSEED rxn30724 (LACTALDDEHYDROG-RXN; reac_471): NAD + L-Lactaldehyde = NADH + L-Lactate
